A KEGG ortholog group

Pathways:
* Thyroid hormone signaling pathway (map04919)

Diseases:
* Neurodevelopmental disorder with structural brain abnormalities (H02470)

Functional classification:
* KEGG Orthology (KO) > Brite Hierarchies > Protein families: genetic information processing > Transcription machinery
* Transcription machinery > Eukaryotic type > RNA polymerase II system > Mediator complex > Other mediators

Name of this ortholog: mediator of RNA polymerase II transcription subunit 27
KEGG ortholog K15170
Symbol: MED27

Genes in model organisms:
* Homo sapiens (human): MED27
* Mus musculus (house mouse): Med27
* Drosophila melanogaster (fruit fly): MED27
* Caenorhabditis elegans (nematode): mdt-27
* Arabidopsis thaliana (thale cress): AT3G09180
* Rattus norvegicus (rat): Med27
* Danio rerio (zebrafish): med27
* Oryza sativa japonica (Japanese rice): 4326197

References:
* Malik S et al. The USA-derived transcriptional coactivator PC2 is a submodule of TRAP/SMCC and acts synergistically with other PCs. Mol Cell 5:753-60 (2000) doi:10.1016/S1097-2765(00)80254-3
